Regulator: NCAPH2
Type: protein
Organism: Homo sapiens
Identifier: Q6IBW4
Protein name: Condensin-2 complex subunit H2

Targets:
- NCAPH2 up-regulates the activity of TERF1 by binding. PMID 31026066
- NCAPH2 is a component of Condensin II (complex). PMID 32445620